Organism: Pectobacterium atrosepticum (strain SCRI 1043 / ATCC BAA-672) (Erwinia carotovora subsp. atroseptica)

Member: 7-cyano-7-deazaguanine synthase, gene queC (ECA1155), UniProt Q6D820, EC 6.3.4.20
  7-carboxy-7-carbaguanine + NH4(+) + 2 ATP => 7-cyano-7-carbaguanine + 2 AMP + 2 diphosphate + 2 H(+) [RHEA:27982]
  7-carboxy-7-carbaguanine + ATP + H(+) => 7-carboxyadenylyl-7-carbaguanine + diphosphate [RHEA:85175]
  7-carboxyadenylyl-7-carbaguanine + NH4(+) => 7-amido-7-carbaguanine + AMP + 2 H(+) [RHEA:85179]
  7-amido-7-carbaguanine + ATP => 7-iminomethyladenylyl-7-carbaguanine + diphosphate [RHEA:85183]
  7-iminomethyladenylyl-7-carbaguanine => 7-cyano-7-carbaguanine + AMP + H(+) [RHEA:85187]
  Cofactors: Zn(2+)
  Evidence for the pathway: by sequence model

Pathway: 7-cyano-7-deazaguanine biosynthesis (purine metabolism) in Pectobacterium atrosepticum (strain SCRI 1043 / ATCC BAA-672) (Erwinia carotovora subsp. atroseptica).
